Organism: Vibrio vulnificus CMCP6
Source: RegPrecise 3
Regulator type: Transcription factor
Regulation mode: repressor
Size: 2 genes in 1 operons
Method: comparative genomics reconstruction; positions are relative to the first gene's start codon

Regulated operons:
Operon nhaX-malY
  Site: CCCATGTAAGCGCTTACATGAA at -109 (score 7.7)
  nhaX (VV21061): Predicted sugar transporter, Na+/H+ antiporter family
  malY (VV21062): beta-cystathionase; Maltose regulon modulator

Regulon: VF_1255 regulon
Biological process: Sugar utilization
Regulator family: LacI
Regulator locus tag: VV21060
Regulog: VF_1255 - Vibrionales
